Relations of Homo sapiens UNC50 in Comparative Toxicogenomics Database, through Pathway Commons
Gene-to-gene relations here were derived automatically, often by joining two papers through a shared chemical. They need not mean that one gene acts on the other.

UNC50 has its expression controlled by INS [PMID 28628672].
UNC50 is affected by (-)-epigallocatechin 3-gallate [PMID 22079256]; 2-methylcholine [PMID 21179406]; 3-isobutyl-1-methyl-7H-xanthine [PMID 28628672]; 4,4'-sulfonyldiphenol [PMID 28628672]; CGP 52608 [PMID 28238834]; Lactic Acid [PMID 30851411]; Resveratrol [PMID 23557933]; all-trans-retinoic acid [PMID 23724009]; antimycin A [PMID 33512557]; bisphenol A [PMID 28628672]; copper(II) sulfate [PMID 19549813]; cyclosporin A [PMID 25562108, 27989131]; deguelin [PMID 33512557]; dexamethasone [PMID 28628672]; dicrotophos [PMID 28302478]; indometacin [PMID 28628672]; ozone [PMID 35430440]; potassium chromate [PMID 22079256]; quercetin [PMID 21632981]; trichostatin A [PMID 28542535]; urethane [PMID 28818685]; valproic acid [PMID 17963808, 25979313]; vorinostat [PMID 22083351].
UNC50 is in a complex with RORA.